Reaction: NADH (MNXM10) + 2 H(+) (MNXM1) + 5-pyridoxate (MNXM3190) = isopyridoxal (MNXM3037) + NAD(+) (MNXM8) + H2O (WATER)
Mass and charge balanced.

The same reaction in each source database:
- KEGG: Isopyridoxal + NAD+ + H2O <=> 3-Hydroxy-4-hydroxymethyl-2-methylpyridine-5-carboxylate + NADH + H+
- MetaCyc: isopyridoxal + NAD+ + H2O => 5-pyridoxate + NADH + 2 H+
- Rhea: isopyridoxal + NAD(+) + H2O = 5-pyridoxate + NADH + 2 H(+)
- ModelSEED: H2O + NAD + Isopyridoxal = NADH + 2 H+ + 5-Pyridoxate

Names: isopyridoxal:NAD+ oxidoreductase (5-pyridoxate-forming); isopyridoxal dehydrogenase (5-pyridoxate-forming)
EC numbers: 1.2.1.102 (isopyridoxal dehydrogenase (5-pyridoxate-forming)); 1.2.1.M12
Source identifiers: KEGG R12265, MetaCyc RXN-19620, Rhea 57936, ModelSEED rxn43845
MetaNetX MNXR171009
